Operon: ydiJ-menI-ydiH
Species: Escherichia coli K-12 MG1655
Database: RegulonDB 14.5
Location: 1764934-1768685, reverse strand
Promoter sequences: the transcription start is the capital letter

Genes in order:
1. ydiJ (b1687): D-2-hydroxyglutarate dehydrogenase
2. menI (b1686): 1,4-dihydroxy-2-naphthoyl-CoA hydrolase
3. ydiH (b1685): uncharacterized protein YdiH

Transcription units:
- ydiJ, menI, ydiH. Weak evidence.
